Pathway figure: Network of Conserved Damage Survival Pathways Revealed by a Genomic RNAi Screen
Paper: A Network of Conserved Damage Survival Pathways Revealed by a Genomic RNAi Screen. Dashnamoorthy Ravi, et al. PLoS Genet. 2009 Jun;5(6):e1000527. PMC2688755, F2
Text mining of the figure suggests these Homo sapiens genes: TDG, ATR, ATM, RPS3, H2AX, BRCA2, FANCD2, POLE, PCNA, FEN1, BCL10

Caption: CG numbers are given for each Drosophila pathway component, as well as the protein names or complex names for their human orthologues. Pathway entry points are noted with Roman numerals at the top, and end points are at the bottom. A key for the following symbols is provided. Symbols encircled with thick lines represent proteins that act together or in a complex, while symbols encircled with thin lines represent paralogues or proteins that may substitute for one another. Proteins found to affect MMS survival are noted as down (death) or up triangles (resistance). Statistically significant proteins are indicated with black triangles, while trend hits are indicated with grey triangles. Essential genes are noted with a thick bar and any with downwards or upwards pointing boxes were also validated as conferring death or resistance, respectively, to MMS upon knock-down. Shaded squares are proteins not found to be hits after validation, and open squares were not tested in our validation. Yeast orthologues previously found to be required for MMS survival are noted with a dot under the symbol. (A) Base Excision Repair. (B) DNA Damage Response. (C) Proteasome.
